Pathway figure: Roadmap for AHR targeting in skin inflammation
Paper: The enigma of aryl hydrocarbon receptor activation in skin: interplay between ligands, metabolism and bioavailability. Ellen H van den Bogaard, et al. J Invest Dermatol. ;141(6):1385-1388. PMC8336719, F1
Automatic matches of the figure's words to Homo sapiens gene names (unchecked): KYNU, AHR, ARNT, OVOL1, AHRR

Caption: The AHR signaling pathway controls a variety of processes in the skin that are deregulated in lesional psoriasis skin. AHR signaling is therefore considered a therapeutic target in psoriasis, and also in atopic dermatitis. Canonical signaling involves the binding of ligands from the tissue ligand pool (LP) to the AHR leading to dimerization with its main nuclear partner, ARNT leading to transcription regulation and control of biological processes. The concomitant induction of cytochrome p450 enzymes (CYP450) results in a negative feedback loop as many of the polycyclic AHR ligands are subject to CYP450 metabolism and degradation. Unbalanced AHR signaling is associated with skin disease pathophysiology. For inflammatory skin diseases, (re)activation of AHR signaling can be achieved through various approaches:AHR ligand supplementation: topical therapy (e.g coal tar or tapinarof), microbiome-derived (e.g. using pro- or prebiotics), or via dietary supplementation.Reduction of enzyme activity involved in ligand degradation, as now proposed for CYP450, but also likely for other enzymes (like KYNU, IDO).Identification and targeting of AHR interaction partners involved in downstream processes.Immune modulatory drugs changing the inflammatory milieu to normalize enzymatic levels or aberrant expression of molecules involved in deregulated AHR signaling.
